MNXR165540: procollagen glucosyltransferase

Reaction: (5R)-5-O-(beta-D-galactosyl)-5-hydroxy-L-lysyl-[collagen] (MNXM1090559) + UDP-alpha-D-glucose (MNXM1364019) = (5R)-5-O-[alpha-D-glucosyl-(1->2)-beta-D-galactosyl]-5-hydroxy-L-lysyl-[collagen] (MNXM1090560) + UDP (MNXM1102128)
Not balanced or not checked.
Compounds:
- (5R)-5-O-(beta-D-galactosyl)-5-hydroxy-L-lysyl-[collagen] (MNXM1090559; rheaG:12753)
- UDP-alpha-D-glucose (MNXM1364019; chebi:58885), C15H22N2O17P2, charge -2, SMILES O=C1C=CN([C@@H]2O[C@H](COP(=O)([O-])OP(=O)([O-])O[C@H]3O[C@H](CO)[C@@H](O)[C@H](O)[C@H]3O)[C@@H](O)[C@H]2O)C(=O)N1
- (5R)-5-O-[alpha-D-glucosyl-(1->2)-beta-D-galactosyl]-5-hydroxy-L-lysyl-[collagen] (MNXM1090560; rheaG:12754)
- UDP (MNXM1102128; chebi:58223), C9H11N2O12P2, charge -3, SMILES O=C1C=CN([C@@H]2O[C@H](COP(=O)([O-])OP(=O)([O-])[O-])[C@@H](O)[C@H]2O)C(=O)N1
EC numbers: 2.4.1.66 (procollagen glucosyltransferase)

The same reaction in each source database:
- Rhea 12576: (5R)-5-O-(beta-D-galactosyl)-5-hydroxy-L-lysyl-[collagen] + UDP-alpha-D-glucose = (5R)-5-O-[alpha-D-glucosyl-(1->2)-beta-D-galactosyl]-5-hydroxy-L-lysyl-[collagen] + UDP + H(+)
